Type: protein
Organism: Homo sapiens

Targets:
- [this protein] up-regulates the activity of A10/b1 integrin (complex) by binding. PMID 25169886
- [this protein] up-regulates A10/b1 integrin (complex) by binding. PMID 9685391
- [this protein] up-regulates A2/b1 integrin (complex) by binding. PMID 7688313

Regulator: COL2A1
Identifier: P02458
Protein name: Collagen alpha-1(II) chain